Reaction: H(+) [side 1] + ADP [side 1] + beta-D-mannose [side 1] + phosphate [side 1] = ATP [side 1] + beta-D-mannose [side 2] + H2O [side 1]
Mass and charge balanced. Transport between compartments.
Compounds:
- H(+) (MNXM1; mnx:PROTON), H, charge 1, SMILES [H+]
- ADP (MNXM40333; chebi:456216), C10H12N5O10P2, charge -3, SMILES NC1=NC=NC2=C1N=CN2[C@@H]1O[C@H](COP(=O)([O-])OP(=O)([O-])[O-])[C@@H](O)[C@H]1O
- beta-D-mannose (MNXM731842; chebi:28563), C6H12O6, charge 0, SMILES OC[C@H]1O[C@@H](O)[C@@H](O)[C@@H](O)[C@@H]1O
- phosphate (MNXM9; chebi:43474), HO4P, charge -2, SMILES [H]OP(=O)([O-])[O-]
- ATP (MNXM3; chebi:30616), C10H12N5O13P3, charge -4, SMILES NC1=NC=NC2=C1N=CN2[C@@H]1O[C@H](COP(=O)([O-])OP(=O)([O-])OP(=O)([O-])[O-])[C@@H](O)[C@H]1O
- H2O (WATER; mnx:WATER), H2O, charge 0, SMILES [H]O[H]

The same reaction in each source database:
- ModelSEED: H2O [inside] + ATP [inside] + beta-D-Mannose [outside] = ADP [inside] + Phosphate [inside] + H+ [inside] + beta-D-Mannose [inside]

Names: monosaccharide-transporting ATPase; 3.6.3.17-RXN.ce.metaexp.CPD-12601_CPD-12601; ATP phosphohydrolase (monosaccharide-importing)
EC numbers: 3.6.3.17 (Transferred entry: 7.5.2.8)
Source identifiers: ModelSEED rxn18401
MetaNetX MNXR174723
